A KEGG ortholog group

## Pathways
* Two-component system (map02020)

## Functional classification
* KEGG Orthology (KO) > Brite Hierarchies > Protein families: signaling and cellular processes > Two-component system
* Two-component system > OmpR family > TorS-TorR (TMAO respiration)

Name of this ortholog: two-component system, OmpR family, torCAD operon response regulator TorR
KEGG ortholog K07772
Symbol: torR

## Genes in model organisms
* Escherichia coli K-12 MG1655: torR

## Cross-references
* COG: COG0745
* GO: 0000156

## References
* Ansaldi M et al. Rapid dephosphorylation of the TorR response regulator by the TorS unorthodox sensor in Escherichia coli. J Bacteriol 183:2691-5 (2001) doi:10.1128/JB.183.8.2691-2695.2001
